MNXR110419: reaction in the MetaNetX namespace

Reaction: butanoyl-CoA (MNXM1104300) + 9 malonyl-CoA (MNXM1106093) + Acyl-carrier protein (MNXM740694) = 9 CO2 (MNXM13) + 3,5,7,9,11,13,15,17,19-Nonaoxo-docosanoyl-[acp] (MNXM26963) + 9 CoA (MNXM727276)
Not balanced or not checked.
Compounds:
- butanoyl-CoA (MNXM1104300; chebi:57371), C25H38N7O17P3S, charge -4, SMILES CCCC(=O)SCCNC(=O)CCNC(=O)[C@H](O)C(C)(C)COP(=O)([O-])OP(=O)([O-])OC[C@H]1O[C@@H](N2C=NC3=C2N=CN=C3N)[C@H](O)[C@@H]1OP(=O)([O-])[O-]
- malonyl-CoA (MNXM1106093; chebi:57384), C24H33N7O19P3S, charge -5, SMILES CC(C)(COP(=O)([O-])OP(=O)([O-])OC[C@H]1O[C@@H](N2C=NC3=C2N=CN=C3N)[C@H](O)[C@@H]1OP(=O)([O-])[O-])[C@@H](O)C(=O)NCCC(=O)NCCSC(=O)CC(=O)[O-]
- Acyl-carrier protein (MNXM740694; keggC:C00229), H4S*, charge 0, SMILES [H]S[*]([H])([H])[H]
- CO2 (MNXM13; chebi:16526), CO2, charge 0, SMILES O=C=O
- 3,5,7,9,11,13,15,17,19-Nonaoxo-docosanoyl-[acp] (MNXM26963; chebi:31094), C22H25O10S*, charge 0, SMILES [*]SC(=O)CC(=O)CC(=O)CC(=O)CC(=O)CC(=O)CC(=O)CC(=O)CC(=O)CC(=O)CCC
- CoA (MNXM727276; chebi:57287), C21H32N7O16P3S, charge -4, SMILES CC(C)(COP(=O)([O-])OP(=O)([O-])OC[C@H]1O[C@@H](N2C=NC3=C2N=CN=C3N)[C@H](O)[C@@H]1OP(=O)([O-])[O-])[C@@H](O)C(=O)NCCC(=O)NCCS
EC numbers: 2.3.1.-

The same reaction in each source database:
- KEGG R06645: Butanoyl-CoA + 9 Malonyl-CoA + Acyl-carrier protein <=> 3,5,7,9,11,13,15,17,19-Nonaoxo-docosanoyl-[acp] + 9 CO2 + 9 CoA
